Formation of Senescence-Associated Heterochromatin Foci (SAHF)

Organism: Homo sapiens
Source: Reactome R-HSA-2559584

The process of DNA damage/telomere stress induced senescence culminates in the formation of senescence associated heterochromatin foci (SAHF). These foci represent facultative heterochromatin that is formed in senescent cells. They contribute to the repression of proliferation promoting genes and play an important role in the permanent cell cycle exit that characterizes senescence (Narita et al. 2003 and 2006). SAHF appear as compacted, punctate DAPI stained foci of DNA. Each chromosome is condensed into a single SAH focus, with telomeric and centromeric chromatin located predominantly at its periphery (Funayama et al. 2006, Zhang et al. 2007).
An evolutionarily conserved protein complex of HIRA, ASF1A, UBN1 and CABIN1 plays a crucial role in the SAHF formation. As cells approach senescence, HIRA, ASF1A, UBN1 and CABIN1 accumulate at the PML bodies (Zhang et al. 2005, Banumathy et al. 2009, Rai et al. 2011). PML bodies are punctate nuclear structures that contain PML protein and numerous other proteins and are proposed to be the sites of assembly of macromolecular regulatory complexes and protein modification (Fogal et al. 2000, Guo et al. 2000, Pearson et al. 2000). Recruitment of HIRA to PML bodies coincides with altered chromatin structure and deposition of macroH2A histone H2A variant onto chromatin. As cells become senescent, HIRA, ASF1A, UBN1 and CABIN1 relocate from PML bodies to SAHF. HIRA accumulation at PML bodies is RB1 and TP53 independent, but may require phosphorylation of HIRA serine S697 by GSK3B (Ye, Zerlanko, Kennedy et al. 2007). SAHF formation itself, however, requires functional RB1 and TP53 pathways (Ye, Zerlanko, Zhang et al. 2007).
SAHF contain H3K9Me mark, characteristic of trancriptionally silent chromatin, and HP1, marcoH2A histone H2A variant and HMGA proteins are also components of SAHF (Narita et al. 2006), besides the HIRA:ASF1A:UBN1:CABIN1 complex. A yet unidentified H3K9Me histone methyltransferase may be recruited to SAHF by UBN1 (Banumathy et al. 2009). One of the functions of the HIRA:ASF1A:UBN1:CABIN1 complex is to deposit histone H3.3. variant to chromatin, which influences gene expression (Zhang et al. 2007, Rai et al. 2011).
Further studies are needed to fully elucidate the mechanism of SAHF formation and mechanism by which SAHF promote cell senescence.
References, PMID: 21807893, 11025664, 10910364, 17158953, 17643369, 11080164, 15621527, 12809602, 16901784, 17242207, 19029251, 17242198

Part of: DNA Damage/Telomere Stress Induced Senescence

Steps in order:

Step 1. Initiation of SAHF formation
Inputs: UBN1 + HIRA + CABIN1 + ASF1A
Outputs: HIRA:ASF1A:UBN1:CABIN1
Location: nucleoplasm
The evolutionarily conserved complex of HIRA, ASF1A, UBN1 and CABIN1 plays a key role in the formation of senescence-associated heterochromatin foci (SAHF) (Zhang et al. 2005, Banumathy et al. 2009, Rai et al. 2011). Components of this complex, along with other proteins involved in SAHF, accumulate in PML bodies of pre-senescent cells, and relocate to SAHF in senescent cells, with SAHF relocation depending on the functional RB1 and TP53 pathways (Zhang et al. 2005, Ye et al. 2007, Zhang et al. 2007). HIRA serves as a scaffold of HIRA:ASF1A:UBN1:CABIN1 complex, since three different HIRA protein domains interact with ASF1A, UBN1 and CABIN1 (Zhang et al. 2005, Banumathy et al. 2009, Rai et al. 2011). One of the functions of HIRA:ASF1A:UBN1:CABIN1 complex is to deposit histone H3.3 variant onto chromatin, which is dependent on the ASF1A-mediated binding of histone H3, and is involved in the modulation of gene expression in senescent cells (Zhang et al. 2007, Rai et al. 2011).
Where:
  HIRA:ASF1A:UBN1:CABIN1 = complex of UBN1, HIRA, CABIN1, ASF1A
References, PMID: 21807893, 15621527, 17242207, 19029251, 17242198
Followed by: step 2

Step 2. SAHF formation
Inputs: HMGA1 + HIRA:ASF1A:UBN1:CABIN1 + HMGA2 + Histone H1 bound chromatin DNA
Outputs: SAHF + Histone H1
Location: nucleoplasm
Positive regulators: RB1 | p-S15-TP53 Tetramer
Negative regulators: LMNB1 | EP400:p-S15-TP53 Tetramer:CDKN1A Gene
Components of the evolutionarily conserved complex of HIRA, ASF1A, UBN1 and CABIN1 accumulate in PML bodies of pre-senescent cells, and relocate to SAHF (senescence-associated heterochromatic foci) in senescent cells, with SAHF relocation depending on the functional RB1 and TP53 pathways (Zhang et al. 2005, Ye et al. 2007, Zhang et al. 2007). The reorganization of heterochromatin into SAHFs is accompanied by reduction in the amount of total and chromatin-bound lamin B1 (LMNB1), and high levels of LMNB1 interfere with SAHF formation (Sadaie et al. 2013). High-mobility group A proteins, HMGA1 and HMGA2, are enriched on chromatin of senescent cells, predominantly localizing to SAHFs, and high HMGA1 and HMGA2 levels, in cooperation with p16-INK4A, promote SAHF formation and repression of E2F target genes in senescent cells. Overexpression of CDK4 and MDM2, which are frequently co-amplified with HMGA2 in cancer cells as a part of 12q13-15 chromosomal band amplification, bypasses HMGA2 and HMGA1 induced cell cycle arrest and SAHF formation (Narita et al. 2006). The accumulation of HMGA proteins on senescent cell chromatin and SAHF formation is accompanied by the loss of the linker histone H1, probably due to a posttranslational mechanism (Funayama et al. 2006). A chromatin remodeling protein EP400 (p400), which is able to bind CDKN1A (p21) promoter and inhibit TP53-mediated activation of CDKN1A transcription, negatively regulates SAHF formation (Chan et al. 2005).
Where:
  Histone H1 bound chromatin DNA = complex of DNA, Histone H1
  Histone H1 = any of H1F0 (H1-0), HIST1H1A (H1-1), HIST1H1C (H1-2), HIST1H1D (H1-3), HIST1H1E (H1-4), HIST1H1B (H1-5)
  SAHF = complex of DNA, HMGA1, HIRA:ASF1A:UBN1:CABIN1, HMGA2
  EP400:p-S15-TP53 Tetramer:CDKN1A Gene = complex of p-S15-TP53 Tetramer:CDKN1A Gene, EP400
  p-S15-TP53 Tetramer:CDKN1A Gene = complex of p21 gene (CDKN1A), p-S15-TP53 Tetramer
  p-S15-TP53 Tetramer = complex of 4 p-S15-TP53
  p-S15-TP53: with O-phospho-L-serine at 15
References, PMID: 23964094, 15655109, 17158953, 15621527, 16901784, 17242198, 17242207

Genes (17): ASF1A, CABIN1, CDKN1A, EP400, H1-0, H1-1, H1-2, H1-3, H1-4, H1-5, HIRA, HMGA1, HMGA2, LMNB1, RB1, TP53, UBN1